Reaction: D-ribulose 5-phosphate formate-lyase (L-3,4-dihydroxybutan-2-one 4-phosphate-forming)
KEGG reaction R07281

Equation:
D-Ribulose 5-phosphate <=> L-3,4-Dihydroxybutan-2-one 4-phosphate + Formate

Compounds:
  Formate (C00058, CH2O2)
  D-Ribulose 5-phosphate (C00199, C5H11O8P)
  L-3,4-Dihydroxybutan-2-one 4-phosphate (C15556, C4H9O6P)

Substrate-product pairs:
  Formate / D-Ribulose 5-phosphate (RC01792)
  D-Ribulose 5-phosphate / L-3,4-Dihydroxybutan-2-one 4-phosphate (RC01815)

Pathways:
  Riboflavin metabolism (map00740)
  Metabolic pathways (map01100)
  Biosynthesis of secondary metabolites (map01110)
  Biosynthesis of cofactors (map01240)

Modules:
  Riboflavin biosynthesis, plants and bacteria, GTP => riboflavin/FMN/FAD (M00125)
  Riboflavin biosynthesis, fungi, GTP => riboflavin/FMN/FAD (M00911)

Enzymes:
  3,4-dihydroxy-2-butanone-4-phosphate synthase (EC 4.1.99.12)

Orthologs:
  3,4-dihydroxy 2-butanone 4-phosphate synthase (ribB, RIB3, K02858): budding yeast RIB3; E. coli ribB
  3,4-dihydroxy 2-butanone 4-phosphate synthase / GTP cyclohydrolase II (ribBA, K14652): Arabidopsis RIBA2, RIBA3, GCH

Cross-references:
  RHEA: 18460
